SynGO synapse annotation of Phactr1
GO-CAM causal activity model. Organism: Rattus norvegicus.
Rationale: Figure 5a: "In cultured hippocampal neurons transfected with an N-terminal GFP-tagged phactr construct, subcellular distribution was throughout cell bodies and dendrites, with apparent enrichment in dendritic spines. Phactr-1 was found in the perinuclear region but was absent from cell nuclei." Figure 5b: "Subcellular fractionation of rat brain homogenate supported the observation that phactr-1 may be localized at synapses because the protein was found to be present in postsynaptic density (PSD) fractions.". Experimental description: we annotate against rat species, as this is the endogenous protein observed in Figure 5: "Subcellular fractionation of rat brain homogenate supported the observation that phactr-1 may be localized at synapses because the protein was found to be present in postsynaptic density (PSD) fractions"
Gene products: Phactr1

Annotated activities:
1. activity of Phactr1 [cell fractionation, cell-based assay, confocal microscopy, immunodetection assay, over expression analysis, qualitative western immunoblotting: PMID 15107502]
   occurs in: postsynapse (part of glutamatergic synapse (part of hippocampal formation)) [PMID 15107502]